Pathway: protoporphyrin-IX biosynthesis
Organism: Sinorhizobium medicae (strain WSM419) (Ensifer medicae)

Class: Porphyrin-containing compound metabolism

Sub-pathway: coproporphyrinogen-III from 5-aminolevulinate
Step 4 of 4: Uroporphyrinogen decarboxylase, gene hemE (Smed_3208), UniProt A6UEF2, EC 4.1.1.37
  uroporphyrinogen III + 4 H(+) = coproporphyrinogen III + 4 CO2 [RHEA:19865]
  Location: Cytoplasm
  Function: Catalyzes the decarboxylation of four acetate groups of uroporphyrinogen-III to yield coproporphyrinogen-III.
  Evidence for the pathway: by sequence model

Sub-pathway: protoporphyrinogen-IX from coproporphyrinogen-III (O2 route)
Step 1 of 1: Oxygen-dependent coproporphyrinogen-III oxidase, gene hemF (Smed_1549), UniProt A6U9R1, EC 1.3.3.3
  coproporphyrinogen III + O2 + 2 H(+) = protoporphyrinogen IX + 2 CO2 + 2 H2O [RHEA:18257]
  Cofactors: a divalent metal cation
  Location: Cytoplasm
  Function: Involved in the heme biosynthesis. Catalyzes the aerobic oxidative decarboxylation of propionate groups of rings A and B of coproporphyrinogen-III to yield the vinyl groups in protoporphyrinogen-IX.
  Evidence for the pathway: by sequence model
